One subsystem of Pseudomonas aeruginosa PA14 (BioModels MODEL2205090001), a genome-scale metabolic model of Pseudomonas aeruginosa UCBPP-PA14: 1 reaction and 1 gene.
The model assigns no subsystems; reactions are grouped by the KEGG pathway of their KEGG reaction, so a group may be only a fragment of its pathway.

1. FMN reductase, EC 1.5.1.42, 1.5.1.-, 1.5.1.36, 1.5.1.39, 1.5.1.41
   FMN + H+ + NADH → Reduced FMN + NAD+  (cytosol)
   Genes: PA14_10990

Subsystem: Biosynthesis of type II polyketide products